Valine biosynthesis

Organism: multiple species (generic pathway)
Source: PANTHER Pathway P02785

The biosynthesis of the amino acid valine critical to protein biosynthesis.
Website=www.biocyc.org/Ecoli/Pathways/
Reference: References

Steps (the source gives no order; links and order are inferred where one step's product is used by another):

(1) Heterodimer association
pyruvate → 2-acetolactate + CO2
Enzyme or catalyst: Acetolactate synthase
Where:
  Acetolactate synthase: family of Homo sapiens HACL2; Aquifex aeolicus VF5 ilvB; Arabidopsis thaliana ALS; Bacillus subtilis subsp. subtilis str. 168 ilvB, alsS; Bos taurus HACL2; Caenorhabditis briggsae A0AAE9JFR6; Caenorhabditis elegans T26C12.1; Canis lupus familiaris ILVBL; Cryptococcus deneoformans JEC21 ILV2; Deinococcus radiodurans R1 = ATCC 13939 = DSM 20539 DR_1516; Escherichia coli K-12 ilvB; Methanocaldococcus jannaschii DSM 2661 MJ0663, ilvB; Methanosarcina acetivorans C2A MA_1354, MA_3792, MA_1958; Mus musculus Hacl2; Mycobacterium tuberculosis H37Rv ilvG, ilvB2, ilvB1; Oryza sativa Japonica Group ALS1; Pan troglodytes ILVBL; Pseudomonas aeruginosa PAO1 PA4180, aruI, ilvI, PA2035; Pyrobaculum aerophilum str. IM2 PAE3300; Rattus norvegicus Hacl2; Saccharolobus solfataricus P2 ilvB-3, ilvB-2, ilvB-4, ilvB-1, ilvB-6, ilvB-5; Saccharomyces cerevisiae S288C ILV2; Schizosaccharomyces pombe 972h- ilv1; Streptomyces coelicolor A3(2) SCO2769, ilvB; Thermotoga maritima MSB8 TM_0548
Followed by: step 2

(2) State transition
2-acetolactate + NADPH → 2,3-dihydroxy isovalerate + NADP
Enzyme or catalyst: Dihydroxy isovalerate reductoisomerase
Where:
  Dihydroxy isovalerate reductoisomerase: family of Aquifex aeolicus VF5 ilvC; Arabidopsis thaliana At3g58610; Bacillus subtilis subsp. subtilis str. 168 ilvC; Bacteroides thetaiotaomicron VPI-5482 BT_2074; Deinococcus radiodurans R1 = ATCC 13939 = DSM 20539 ilvC; Gloeobacter violaceus PCC 7421 ilvC; Methanosarcina acetivorans C2A ilvC; Neurospora crassa OR74A ilv-2; Rhodopirellula baltica SH 1 ilvC; Saccharomyces cerevisiae S288C ILV5; Schizosaccharomyces pombe 972h- ilv5; Streptomyces coelicolor A3(2) ilvC2, ilvC1; Thermotoga maritima MSB8 ilvC
Followed by: step 3

(3) State transition
2,3-dihydroxy isovalerate → H2O + 2 ketoisovalerate
Enzyme or catalyst: Dihydroxy isovalerate dehydratase
Where:
  Dihydroxy isovalerate dehydratase: family of Aquifex aeolicus VF5 ilvD; Arabidopsis thaliana DHAD; Bacillus subtilis subsp. subtilis str. 168 ilvD; Bacteroides thetaiotaomicron VPI-5482 ilvD; Deinococcus radiodurans R1 = ATCC 13939 = DSM 20539 ilvD; Escherichia coli K-12 yjhG, yagF; Gloeobacter violaceus PCC 7421 ilvD; Leptospira interrogans serovar Lai str. 56601 ilvD; Methanosarcina acetivorans C2A ilvD2, ilvD1; Neurospora crassa OR74A NCU05683, NCU04579; Rhodopirellula baltica SH 1 ilvD; Saccharomyces cerevisiae S288C ILV3; Schizosaccharomyces pombe 972h- SPAC17G8.06c; Streptomyces coelicolor A3(2) SCO1888, SCO1176, ilvD; Thermotoga maritima MSB8 ilvD
Followed by: step 4

(4) State transition
glutamate + 2 ketoisovalerate → ketoglutarate + valine
Enzyme or catalyst: Branched chain amino acid aminotransferase
Where:
  Branched chain amino acid aminotransferase: family of Homo sapiens BCAT2, BCAT1; Anopheles gambiae 1272265; Aquifex aeolicus VF5 ilvE; Arabidopsis thaliana BCAT7, BCAT6, BCAT3, BCAT4; Bacillus subtilis subsp. subtilis str. 168 ilvE, ilvK; Bos taurus BCAT2, BCAT1; Caenorhabditis briggsae A0AAE9CW11; Caenorhabditis elegans Y44A6D.5, bcat-1; Canis lupus familiaris BCAT1; Deinococcus radiodurans R1 = ATCC 13939 = DSM 20539 DR_1626; Drosophila melanogaster Bcat; Halobacterium salinarum NRC-1 ilvE2; Macaca mulatta BCAT1, BCAT2; Methanocaldococcus jannaschii DSM 2661 ilvE; Methanosarcina acetivorans C2A ilvE; Mus musculus Bcat1, Bcat2; Mycobacterium tuberculosis H37Rv ilvE; Neurospora crassa OR74A NCU04292; Oryza sativa Japonica Group Os05g0558400; Pseudomonas aeruginosa PAO1 ilvE; Pyrobaculum aerophilum str. IM2 ilvE; Rattus norvegicus Bcat2, Bcat1; Saccharomyces cerevisiae S288C BAT1, BAT2; Streptomyces coelicolor A3(2) ilvE; Synechocystis sp. PCC 6803 substr. Kazusa ilvE

Members (3): BCAT1, BCAT2, HACL2